Retinoic acid dependent regulation of immune responses by dendritic cells and macrophages
Retinoic acid dependent regulation of immune responses by dendritic cells and macrophages. Santhakumar Manicassamy, et al. Semin Immunol. ;21(1):22-27. PMC2642591, F1

Retinoic acid (RA) is produced from vitamin A (retinol) via a two-step enzymatic pathway that oxidizes retinol to retinaldehyde and then retinaldehyde to RA. Oxidation of retinol to retinaldehyde requires the activities of several alcohol dehydrogenases (ADH-1,-4,-5) and subsequently, retinaldehyde is oxidized to retinoic acid by retinal dehydrogenases (RALDH). RA produced by DCs acts on T- and B-lymphocytes, and induces the mucosal homing receptors α4β7-integrin, and CCR9. RA in the presence of TGF-β promotes the conversion of naïve T cells in to Foxp3+ regulatory T cells, and at high concentration inhibits the differentiation of Th-17 cells. In addition, RA synergizes with IL-6 and IL-5 and promotes class switching to IgA in B cells.

Text mining of the figure suggests these Homo sapiens genes: ADH4, ADH5, APC, ALDH1A1, CCR9, FOXP3
